Heme O biosynthesis in Ehrlichia chaffeensis (strain ATCC CRL-10679 / Arkansas)

Class: Porphyrin-containing compound metabolism

Sub-pathway: heme O from protoheme
Step 1 of 1: Protoheme IX farnesyltransferase, gene ctaB (ECH_1004), UniProt Q2GFJ2, EC 2.5.1.141
  heme b + (2E,6E)-farnesyl diphosphate + H2O = Fe(II)-heme o + diphosphate [RHEA:28070]
  Location: Cell inner membrane; Multi-pass membrane protein
  Function: Converts heme B (protoheme IX) to heme O by substitution of the vinyl group on carbon 2 of heme B porphyrin ring with a hydroxyethyl farnesyl side group.
  Evidence for the pathway: by sequence model
